# The Putative Vectorial Glycosyl Polymerization (VGP) Family (TC 4.D.1)

Transporter Classification Database family. Class 4: Group Translocators; subclass 4.D: Polysaccharide Synthase/Exporters. Superfamily: Glycosyl Transferase/Transporter (GTT) Superfamily.

Several processive glycosyl transferases have been implicated in transport. WbbF of Salmonella enterica sv. Borreze is one such enzyme. It consists of 459 amino acyl residues with 4 TMSs. It has a periplasmic domain immediately following a large cytoplasmic domain in which the glycosyl transferase activity resides. Cps35 of Streptococcus pneumoniae, HasA of Streptococcus pyogenes, IcaA of Staphylococcus epidermidis and several chitin synthases represent other examples of potential vectorial polymerases. The C-terminus of WbbF is thought to have pore-forming activity. Transport by these enzymes may occur by 'vectorial polymerization,' a group translocation process. Over 1000 homologues of WbbF are found in Gram-positive bacteria, Gram-negative bacteria, cyanobacteria, archaea and plants. These proteins vary in size from about 250 to about 750 amino acyl residues. However most of the functionally characterized bacterial glycosyl transferases are of 400-500 residues.

Hyaluronan (HA), an extracellular linear polysaccharide of alternating N-acetyl-glucosamine and glucuronic acid residues, is ubiquitously expressed in vertebrates, where it affects a broad spectrum of physiological processes, including cell adhesion, migration and differentiation. The HA polymer is synthesized on the cytosolic side of the cell membrane by the membrane-embedded hyaluronan synthase (HAS). The bacterial HAS from Streptococcus equisimilis (Se) shares a similar transmembrane topology and significant sequence identity with human HASs and likely synthesizes HA by the same mechanism. Hubbard et al. (2012) demonstrated that the Se-HAS is both necessary and sufficient to translocate HA in a reaction that is tightly coupled to HA elongation. The purified Se-HAS was reconstituted into proteoliposomes (PLs) where it synthesized and translocated HA. In vitro synthesized, high-molecular-weight HA remained tightly associated with the intact PLs in sedimentation experiments. Most importantly, the newly formed HA is protected from enzymatic degradation by hyaluronidase unless the PLs were solubilized with detergent, thereby demonstrating that HA was translocated into the lumen of the vesicle. HA synthesis and translocation are spatially coupled events. The coupled synthesis and membrane translocation of a biopolymer may be applicable to the synthesis of other biopolymers including chitin and cellulose.

Hyaluronan (HA) biosynthesis by HA synthase (HAS) has been studied for over six decades. Class I family members include mammalian and streptococcal HASs, which add new intracellular sugar-UDPs at the reducing end of growing hyaluronyl-UDP chains (Weigel 2015). HA-producing cells typically create extracellular HA coats (capsules) and also secrete HA into the surrounding space. Since HAS contains multiple transmembrane domains and is lipid-dependent, it is believed to create an intraprotein HAS-lipid pore through which a growing HA-UDP chain is translocated continuously across the cell membrane to the exterior. A synthase pore-mediated polysaccharide translocation process may occur via the Pendulum mechanism This is an ATP-independent process. HA synthases also synthesize chitin oligosaccharides, which are created by cleavage of novel oligo-chitosyl-UDP compounds. The synthesis of chitin-UDP oligomers by HAS uses a reducing end mechanism for sugar addition during HA assembly by streptococcal and mammalian Class I enzymes. These findings indicate that HA biosynthesis is initiated by the ability of HAS to use chitin-UDP oligomers as self-primers (Weigel 2015).

Although some polysaccharide biosynthetic substrates are moved across the membrane to sites of polysaccharide synthesis by separate transporter proteins before being incorporated into polymers by glycosyltransferase proteins, many polysaccharide biosynthetic enzymes appear to have both transporter and transferase activities. In these cases, the biosynthetic enzymes utilize substrate on one side of the membrane and deposit the polymer product on the other side. Davis (2012) has discussed structural characteristics of plant cell wall glycan synthases that couple synthesis with transport, drawing on what is known about such dual-function enzymes in other species. SERCA interacts with chitin synthase and participates in cuticular chitin biogenesis in Drosophila (Zhu et al. 2022). The structures, catalysis, chitin transport, and selective inhibition of chitin synthases have been reviewed (Chen et al. 2023).

Most fungi have multiple chitin synthases (CSs) that make chitin at different sites on the cell surface, at different times during growth, and in response to cell wall stress. The structure-based model for CS function is for transfer of GlcNAc from UDP-GlcNAc at the cytoplasmic face of the plasma membrane to the non-reducing end of a growing chitin chain, which is concomitantly translocated through a transmembrane channel formed by the synthase. CSs may 'self-prime' by hydrolyzing UDP-GlcNAc to yield GlcNAc, and A CS's active site is not continuously occupied by a nascent chitin chain; rather, CSs can release chitin chains, then re-initiate, and therefore synthesize chitin chains in bursts (Orlean and Funai 2019).

Three distinct types of hyaluronan (HA) synthase (HAS) bifunctional glycosyltransferases (GTs) with disparate architectures and reaction modes are known (DeAngelis and Zimmer 2023). Class I membrane-integrated HASs employ a processive chain elongation mechanism and secrete HA across the plasma membrane. This complex operation is accomplished by functionally integrating a cytosolic catalytic domain with a channel-forming transmembrane region. Class I enzymes, containing a single GT family-2 (GT-2) module that adds both monosaccharide units to the nascent chain, are further subdivided into two groups that construct the polymer with opposite molecular directionalities: Class I-R and I-NR elongate the HA polysaccharide at either the reducing or the non-reducing end, respectively. In contrast, Class II HASs are membrane-associated peripheral synthases with a non-processive, non-reducing end elongation mechanism using two independent GT-2 modules (one for each type of monosaccharide) and require a separate secretion system for HA export. DeAngelis and Zimmer 2023 discussed recent mechanistic insights into HA biosynthesis that promise biotechnological benefits and exciting engineering approaches.